Pathway: L-homocysteine biosynthesis
Organism: Leptospira interrogans serogroup Icterohaemorrhagiae serovar copenhageni (strain Fiocruz L1-130)

Class: Amino-acid biosynthesis

Sub-pathway: L-homocysteine from S-adenosyl-L-homocysteine
Step 1 of 1: Adenosylhomocysteinase, gene ahcY (LIC_20083), UniProt Q75FU8, EC 3.13.2.1
  S-adenosyl-L-homocysteine + H2O = L-homocysteine + adenosine [RHEA:21708]
  Cofactors: NAD(+)
  Location: Cytoplasm
  Function: May play a key role in the regulation of the intracellular concentration of adenosylhomocysteine.
  Evidence for the pathway: by sequence model
